UMP biosynthesis via de novo pathway in Frankia alni (strain DSM 45986 / CECT 9034 / ACN14a)

Class: Pyrimidine metabolism

Sub-pathway: (S)-dihydroorotate from bicarbonate
Step 2 of 3: Aspartate carbamoyltransferase catalytic subunit, gene pyrB (FRAAL5238), UniProt Q0RF77, EC 2.1.3.2
  carbamoyl phosphate + L-aspartate = N-carbamoyl-L-aspartate + phosphate + H(+) [RHEA:20013]
  Evidence for the pathway: by sequence model
